Immune mediated hepatitis
Adverse outcome pathway 362, AOP-Wiki. Short name: Hepatitis

Abstract:
Many drugs have the potential to cause drug induced liver injury (DILI); however underlying mechanisms are diverse. We report an AOP for immune mediated and allergic hepatitis as a case study with diclofenac and the findings of this NSAID can be extended to other ones. By considering genomic, histo- and clinical pathology data from mice and dogs we developed AOPs specific for immune mediated and drug hypersensitivity/allergic hepatitis. We define reactive metabolites including quinone imine catalysed by CYP monooxygenase and myeloperoxidases of Kupffer cells as well as acylglucuronide as molecular initiating events (MIE). The reactive metabolites bind to proteins and act as neo-antigen and involve antigen presenting cells to elicit B-and T-cell responses. Given the different immune system between mice and dogs 6 different key events (KE) at the cellular and up to 4 KEs at the organ level are defined with mechanistic plausibility for the onset and progression of liver inflammation. With mice, cellular stress response, interferon gamma-, adipocytokine- and chemokine signaling provide a rational for the AOP of immune-mediated hepatitis. With dogs, an erroneous programming of the innate and adaptive immune response results in mast cell activation; their infiltration into liver parenchyma and the shift to M2 polarized Kupffer cells signifies allergic hepatitis and the occurrence of granulomas of the liver. Taken together, diclofenac induces divergent immune response among two important preclinical animal species and the injury pattern seen among clinical cases confirms the relevance of the developed AOP for immune-mediated hepatitis.

Events in order:
1. Molecular initiating event: benzoquinone imine and acylglucuronide metabolites [molecular level]
2. Key event: Increase, Mitochondrial dysfunction [cellular level]
3. Key event: Immune cell activation [cellular level]
4. Key event: Increase, Endoplasmic reticulum stress [cellular level]
5. Key event: IFNγ signaling [cellular level]
6. Key event: Apoptotic cell death [cellular level]
7. Key event: Increase in inflammation [tissue level]
8. Adverse outcome: Immune mediated hepatitis [organ level]

Causal links:
- benzoquinone imine and acylglucuronide metabolites -> Increase, Mitochondrial dysfunction (adjacent, evidence high, quantitative understanding high)
- benzoquinone imine and acylglucuronide metabolites -> Immune cell activation (adjacent, evidence high, quantitative understanding high)
- Increase, Mitochondrial dysfunction -> Apoptotic cell death (adjacent, evidence high, quantitative understanding high)
- Increase, Mitochondrial dysfunction -> Increase, Endoplasmic reticulum stress (adjacent, evidence high, quantitative understanding high)
- Immune cell activation -> IFNγ signaling (adjacent, evidence high, quantitative understanding low)
- IFNγ signaling -> Increase in inflammation (adjacent, evidence high, quantitative understanding low)
- Increase, Endoplasmic reticulum stress -> Apoptotic cell death (adjacent, evidence high, quantitative understanding high)
- Apoptotic cell death -> Increase in inflammation (adjacent, evidence high, quantitative understanding moderate)
- Increase in inflammation -> Immune mediated hepatitis (adjacent, evidence high, quantitative understanding high)

Taxa (evidence): Homo sapiens (high), rat (high)

Essentiality of the key events:
MIE
Drug induced hepatitis is a multistep process and frequently involves reactive metabolites which subsequently form drug-protein adducts. These are sensed by antigen presenting cells to elicit innate and adaptive immune responses (Adams et al. 2010). Diclofenac is extensively metabolized by CYP monooxygenases and myeloperoxidases (MPO) of neutrophils and Kupffer cells into reactive metabolites notably quinoneimine intermediates. The metabolism of diclofenac to reactive metabolites causes organ toxicity and this defines the MIE. A further example for a benzoquinone imine reactive metabolite causing liver injury is the metabolism of paracetamol to NAPQI. Correspondingly, NAPQI is the initial cause of hepatotoxicity and once again defines the MIE. Indeed, for a wide range of drugs quinoneimines are implicated in liver injury. Diclofenac caused significant regulation of CYP monooxygenases after single and repeated treatment of mice (Lee et al. 2016). Independent investigations also support the key role of the acyl glucuronide produced by uridine diphosphoglucuronosyl transferase as a molecular initiation event (Oda et al. 2017; Seitz and Boelsterli 1998) and among NSAIDs the salicyl acyl glucuronide derived from aspirin is a further example. Thus, reactive metabolites are formed by hepatocytes, neutrophils and Kupffer cells with benzoquinone imine intermediates and acyl glucuronides being particularly harmful. If not sufficiently detoxified the reactive metabolites damage organelles, proteins and membrane lipids and eventually trigger programmed cell death. Specifically, the accumulation of the reactive metabolite triggers oxidative stress and mitochondrial permeability transitions, i.e. mitochondrial toxicity by inhibiting ATP synthesis that leads to hepatocellular damage (Syed et al. 2016). Next to direct effects the reactive metabolites can covalently bind to proteins to form adducts. These function as
neoantigens and are sensed and phagocytosed by APCs. Through interaction with the major histocompatibility complex APCs elicit B and T cell responses (Aithal 2011; Boelsterli 2003). Additionally, diclofenac acyl glucuronide inhibit the Mrp2 transport. This results in intrahepatic cholestasis and damage of the biliary epithelium (Boelsterli 2003; Lagas et al. 2010; Seitz and Boelsterli 1998). Similar to diclofenac the NSAIDs lumiracoxib and indomethacin produce quinoneimine reactive intermediates and next to ibuprofen and naproxen a wider range of carboxylic acid containing drugs are associated with allergic reactions (Stepan et al. 2011). The reactivity of acyl glucuronides derived from carboxylic acid containing drugs and the evidence for its toxicological concerns was recently summarized (Darnell et al. 2015; Van Vleet et al. 2017). Note, the covalent binding of acyl glucuronides to proteins constitutes a mechanism of toxicity and the safety assessment of acyl glucuronides was the subject of a recent commentary with zomepirac being a prominent example for NSAID toxicity (Smith et al. 2018). Importantly, inhibition of MPO ameliorate adverse effects of MPO-derived oxidants (Malle et al. 2007) and MPO ko mice are an excellent system to study the importance of MPO in systemic inflammatory reactions. Alike, amelioration of diclofenac induced toxicity was observed with cytochrome P450 reductase (CPR) null mice (Zhu and Zhang 2012) and multidrug resistance-associated protein 3 plays an important role in protection against acute toxicity of diclofenac acyl glucuronide as evidenced in Mrp3-null (KO) mice (Scialis et al. 2015). Moreover, NSAIDs are known to produce reactive oxygen species that result in cardiovascular disease (Ghosh et al. 2015) and a structural alert/reactive metabolite concept of 200 common drugs producing a wide range of different reactive metabolites was reported (Stepan et al. 2011). Collectively, the structural alerts quinoneimine and acyl glucuronides function as MIEs in immune-mediated and allergic
hepatitis. Notwithstanding, defining an unequivocal MIE in the AOP framework can be complex as discussed in the seminal paper of Allen and coworkers (Allen et al. 2014).
KEs related to immune mediated hepatitis
The biochemical and genomic data revealed diclofenac treatment to induce complex immune mediated inflammatory signalling particularly from resident and migratory cells of the sinusoidal and space of Disse. Within hepatocytes, the reactive metabolites elicit cellular stress responses including oxidative stress, mitochondrial dysfunction, apoptosis and ER stress/unfolded protein responses. In repeated dose studies with mice, diclofenac treatment induced expression of the plasma membrane cysteine carrier (Slc3a1) to imply adaptive responses to oxidative stress. Furthermore, cysteine is an essential building block for the hepatic synthesis of reduced GSH and therefore of fundamental importance in alleviating oxidative stresses.
KE1: Mitochondrial dysfunction. Diclofenac caused mitochondrial dysfunction through an inhibition of ATP synthesis (Boelsterli 2003, Kang, et al. 2016, Syed, et al. 2016). The significant repression of mitochondrial membrane transport proteins and key members of the oxidative phosphorylation pathway is testimony of an impaired mitochondrial respiration and ATP synthesis (Lee, et al. 2016). Conversely, the plasma-membrane Mg2+ transporter is strongly induced to increase intracellular Mg2+ concentration. Note, increased Mg2+ uptake counteracts the detrimental effects of diclofenac treatment to alleviate mitochondrial stress and the opening of the Ca2+ dependent permeability transition pore to dampen apoptotic signaling.
KE2: Apoptotic cell death. Reactive metabolites of diclofenac can directly or indirectly induce apoptotic cell death by activating several pro- and anti-apoptotic factors notably toll like receptors, cytokine signaling inducible factors such as S100 calcium binding proteins and pro-inflammatory adipokines to augment ER stress-induced apoptosis (Lee, et al. 2016, Sawa, et al. 2009). Damaged hepatocytes send alarm signals like the damage-associated molecular patterns (DAMPs) that induce the immune and inflammatory response by activating immune cells. Although, several DAMP molecules including S100 proteins were upregulated after repeated dosing of mouse study, the major components of the inflammasome are not regulated at the transcript level. Meanwhile, the danger hypothesis proposed that DAMPs can also be influenced by immune or inflammatory response. Our previous study demonstrated that diclofenac treatment induced the expression of inflammatory proteins which are released from macrophages/Kupffer cells. The subsequent inflammatory responses can reinforce the cellular damage of hepatocyte and in a vicious cycle strengthen inflammation (Lee, et al. 2016).
KE3: ER stress/unfolded protein response. Genes involved in ER stress and unfolded protein response (UPR) were significantly regulated in the liver of diclofenac treated mice. Independent studies evidenced diclofenac to trigger ER stress and UPR by PERK and ATF6 pathways as well as eIF2α phosphorylation (Foufelle and Fromenty 2016, Franceschelli, et al. 2011, Fredriksson, et al. 2014). However, the prolonged activation of PERK/eIF2α pathway induces apoptosis by activating the pro-apoptotic factor CHOP (Franceschelli, et al. 2011, Fredriksson, et al. 2014). In addition, ER stress can alter the lipid metabolism by UPR and leads to dyslipidemia (Basseri and Austin 2012). As reported by us, diclofenac caused hepatic cholersterolosis in mice with significant alteration in the transcription of genes coding for fatty acid and cholesterol metabolism (Lee, et al. 2016). On the other hand, the repeated diclofenac treatment induced Cyp7a1 expression which catalyzes the hydroxylation of cholesterol into bile acids (Lee, et al. 2016). Alike, the induction of the apical sodium–bile acid transporter (Slc10a2) evidences changes in the transcellular transport of bile acids across the biliary epithelium to support the enterohepatic cycling of bile acids (Lee, et al. 2016). Moreover, the organic anion transporter Slc10a6 was induced and functions on taurolithocholic acid-3-sulfate (TCA-3S). Note TCA-3S excretion into urine is about 90-fold higher in patients diagnosed with intrahepatic cholestasis of pregnancy thus highlighting its potential as a biomarker of hepatic cholestasis (Lee, et al. 2016).
KE4: Immune cell activation. Diclofenac adducts are sensed by APC and other phagotysing cells and trigger immune responses. The immune-mediated hepatitis is the result of complex interplay of innate and adaptive immune responses and involves the regulation of various cytokines/chemokines and their receptors (Lee, et al. 2016). Specifically, the released chemokines recruit the neutrophils, leukocytes, and B lymphocytes to the sinusoidal space or to harmed hepatocytes, while cytokines endorse differentiation of myeloid and cytotoxic CD8+ T-cells (Saiman and Friedman 2012, Sawa, et al. 2009). Increased expressions of interleukins modulate the activation and proliferation of T and/or NK cell responses (Hammerich and Tacke 2014, Zwirner and Domaica 2010) while members of the interleukin-1 superfamily stimulate the production of type 2 cytokines by T-helper cells (Miller 2011). Thus, diclofenac treatment resulted in an activation of several cytokines to affect T cell differentiation. Collectively, diclofenac stimulated an activation of diverse immune cells including monocytes, Kupffer cells and APC (Lee, et al. 2016).
KE5: IFNγ signaling. Increased expression of IFNγ hallmarks innate and adaptive immune responses. IFNγ plays a pivotal role in host defence in response to infections and mediating the inflammation by producing the pro-inflammatory cytokines (Muhl and Pfeilschifter 2003). Genomic analysis revealed Ptpn2 (Protein tyrosine phosphatase non-receptor type 2) to be significantly regulated in mice after diclofenac treatment and Ptpn2 plays a critical role in modulating IFNγ signaling (Lee, et al. 2016, Scharl, et al. 2010). Together, diclofenac treatment induced expression of inflammatory cytokines including IFNγ, interleukins and TNFα (Dutta, et al. 2008, Yano, et al. 2012).
KE6: Inflammation. Our computational studies defined key master regulatory molecules and their associated networks. Based on independent RT-qPCR studies induced expression of suppressor of cytokine signaling (Socs), leptin, growth hormone receptor (Ghr), and Ptpn proteins could be confirmed and these function in IFNγ, Jak/Stat, pro- and anti-inflammatory signaling pathways. Stat3 is one of the major transcription factors activated by cytokines and growth factors and influences pro-inflammatory (Mapk, p38, Jnk, and IκB kinase) and anti-inflammatory signaling (Pi3k-Akt) events Among individual animals marked induction of this protein was observed which controls transcription of Socs and inhibits Jak/Stat3 signaling (Kong, et al. 2002). In addition, leptin and other adipokine signaling molecules play a major role in energy intake to influence monocyte and macrophage activity during inflammation (Fantuzzi and Faggioni 2000). Next to its role in the control of energy intake leptin and its receptor modulates Jak/Stat, Erk 1/2 and Pi3k signaling (Bjorbaek and Kahn 2004, Cottrell and Mercer 2012, Paz-Filho, et al. 2012) and therefore play decisive role in inflammation. Similarly, the growth hormone receptor is influenced by multiple intracellular signaling cascades (Jak-Stat and chemokine signaling) and functions in liver regeneration. Diclofenac treatment reinforced Ghr degradation as evidenced by immunoblotting to suppress hepatic Ghr signaling (Takahashi 2017). Diclofenac also induced expression of the endothelial-leukocyte adhesion molecule selectin which recruits leukocytes to the inflammatory site and the computational analysis defined selectin as a master regulator (Lee, et al. 2016, Ley 2003). Furthermore, the highly significant induction of lipocalin-2 (LCN2) signifies sterile inflammation and neutralization of LCN2 controls neutrophilic inflammation as had been summarized (Moschen, et al. 2017). Taken together, the IFNγ, Jak/Stat, adipocytokine and chemokine signaling pathways provide a rational for the AOP of immune-mediated hepatitis observed in mice in response to diclofenac treatment.

Potential applications:
A long-term prospective clinical trial involving 17,289 arthritis patients who were randomly assigned to
diclofenac (150 mg daily) or etoricoxib (60 or 90 mg daily) evidenced diclofenac to cause common
aminotransferase elevations (Laine et al. 2009). Alike, a systematic review of randomized clinical trial data of 3
NSAIDs revealed diclofenac to be top ranking for hepatotoxic events (Sriuttha et al. 2018). Earlier studies
already reported cases of acute hepatitis induced by diclofenac (Helfgott et al. 1990; Iveson et al. 1990; Purcell
et al. 1991; Sallie 1990) and liver biopsy findings defined a histological injury pattern of granulomatous
hepatitis. Note our studies with dogs also demonstrated granulomatous hepatitis as a key finding (see above
KE4) and the granulomas are composed of inflammatory cells and histocytes (Ramachandran and Kakar 2009).
Moreover, a current study compared 30 DILI cases among 8 NSAIDs and found diclofenac to be the most
frequently implicated NSAID. The cases are characterized by hepatocellular injury, prolonged hospitalization
and included a patient with fatal Stevens-Johnson syndrome (Schmeltzer et al. 2015). In their study 38% of
diclofenac DILI cases presented fever, rash, and eosinophilia and the findings are consistent with the clinical
features of drug hypersensitivity reactions (Schmeltzer et al. 2015). Altogether, the proposed AOP of immunemediated
and allergic hepatitis is relevant for human DILI induced by NSAIDs.